MNXR140200: all-trans-polyprenyl diphosphate:1,4-dihydroxy-2-naphthoate polyprenyltransferase

Reaction: diphosphate + CO2 + a 2-demethylmenaquinol = an all-trans-polyisoprenyl diphosphate + 1,4-dihydroxy-2-naphthoate
Not balanced or not checked.
EC numbers: 2.5.1.74 (1,4-dihydroxy-2-naphthoate polyprenyltransferase)

The same reaction in each source database:
- MetaCyc RXN-11047: an all-trans-polyisoprenyl diphosphate + 1,4-dihydroxy-2-naphthoate + H+ => a 2-demethylmenaquinol + diphosphate + CO2
- ModelSEED rxn21342 (all-trans-polyprenyl diphosphate:1,4-dihydroxy-2-naphthoate polyprenyltransferase; 1,4-dihydroxy-2-naphthoate polyprenyltransferase; RXN-11047.c): 1-4-Dihydroxy-2-naphthoate + TRANS-POLYISOPRENYL-PP = CO2 + PPi + H+ + Demethylmenaquinols
